Pathway figure: Inhibition of rat brain and human red cell acetylcholinesterase by thiocarbamate herbicides
Paper: Inhibition of rat brain and human red cell acetylcholinesterase by thiocarbamate herbicides. Edward A Lock. Toxicol Res (Camb). 2020 Sep;9(5):591-600. PMC7640918, F2

Caption: Metabolic pathway for the metabolism of molinate. This figure shows the routes of metabolism of molinate, in principle similar metabolism has been shown with the other five thiocarbamates used in this study. Namely C-oxidation, S-oxidation and formation of glutathione conjugates, see references in the text.
